Caption: RuPOP entered into the cells through TfR-mediated endocytosis, accumulated in lysosomes in 3 h, and diffused in the cytoplasm from 6 h to 12 h. The internalized RuPOP suppressed FAK-mediated ERK and Akt activation, leading to the alternation of the expression levels of the downstream metastatic regulatory proteins, including uPA, uPAR, MMP-2, MMP-9 and TIMP-1. Down-regulation of the levels of the uPA and uPAR influenced the activation of plasminogen to plasmin and the cleavage of MMPs, resulting in the decrease of VEGF release. In addition, inactivation of ERK and Akt promoted TRAIL-induced apoptosis via activation of caspase cascade and cleavage of PARP.
Paper: Ruthenium Polypyridyl Complex Inhibits Growth and Metastasis of Breast Cancer Cells by Suppressing FAK signaling with Enhancement of TRAIL-induced Apoptosis. Wenqiang Cao, et al. Sci Rep. 2015;5:9157. PMC4361883, F7
Pathway figure: Ruthenium Polypyridyl Complex Inhibits Growth and Metastasis of Breast Cancer Cells by Suppressing FAK signaling with Enhancement of TRAIL-induced Apoptosis
